1,2-diisohexadecanoyl-sn-glycerol 3-phosphate (cpd15682) in ModelSEED biochemistry

formula C35H68O8P, charge -1, mass 647.0

Formed in:
- fa6coa + 1-isohexadecanoyl-sn-glycerol 3-phosphate <=> CoA + H+ + 1,2-diisohexadecanoyl-sn-glycerol 3-phosphate (rxn10219, EC 2.3.1.51)
- ATP + 1,2-Diisohexadecanoyl-sn-glycerol <=> ADP + 1,2-diisohexadecanoyl-sn-glycerol 3-phosphate (rxn10258, EC 2.7.1.107)
Consumed in:
- CTP + 1,2-diisohexadecanoyl-sn-glycerol 3-phosphate <=> PPi + CDP-1,2-diisohexadecanoylglycerol (rxn10225, EC 2.7.7.41)
- H2O + 1,2-diisohexadecanoyl-sn-glycerol 3-phosphate <=> Phosphate + H+ + 1,2-Diisohexadecanoyl-sn-glycerol (rxn10243, EC 3.1.3.4)